Ionomycin (part 7 of 18)
Oryctolagus cuniculus, Comparative Toxicogenomics Database, MeSH D015759

- [Tetradecanoylphorbol Acetate co-treated with Ionomycin] affects the expression of GEMIN6 mRNA (PMID 25613284)
- [Tetradecanoylphorbol Acetate co-treated with Ionomycin] results in increased expression of GFM2 mRNA (PMID 25613284)
- [Tetradecanoylphorbol Acetate co-treated with Ionomycin] results in increased expression of GFOD1 mRNA (PMID 25613284)
- [Tetradecanoylphorbol Acetate co-treated with Ionomycin] results in increased expression of GFOD2 mRNA (PMID 25613284)
- [Tetradecanoylphorbol Acetate co-treated with Ionomycin] results in decreased expression of GFRA3 mRNA (PMID 25613284)
- [Tetradecanoylphorbol Acetate co-treated with Ionomycin] results in decreased expression of GFRA4 mRNA (PMID 25613284)
- [Tetradecanoylphorbol Acetate co-treated with Ionomycin] results in decreased expression of GGA2 mRNA (PMID 25613284)
- [Tetradecanoylphorbol Acetate co-treated with Ionomycin] results in decreased expression of GGH mRNA (PMID 25613284)
- [Tetradecanoylphorbol Acetate co-treated with Ionomycin] results in decreased expression of GIGYF1 mRNA (PMID 25613284)
- [Tetradecanoylphorbol Acetate co-treated with Ionomycin] results in decreased expression of GIN1 mRNA (PMID 25613284)
- [Tetradecanoylphorbol Acetate co-treated with Ionomycin] results in increased expression of GINS1 mRNA (PMID 25613284)
- [Tetradecanoylphorbol Acetate co-treated with Ionomycin] results in increased expression of GINS3 mRNA (PMID 25613284)
- [Tetradecanoylphorbol Acetate co-treated with Ionomycin] results in increased expression of GINS4 mRNA (PMID 25613284)
- [Tetradecanoylphorbol Acetate co-treated with Ionomycin] results in decreased expression of GIT1 mRNA (PMID 25613284)
- [Tetradecanoylphorbol Acetate co-treated with Ionomycin] results in decreased expression of GIT2 mRNA (PMID 25613284)
- [Tetradecanoylphorbol Acetate co-treated with Ionomycin] results in increased expression of GJA1 mRNA (PMID 25613284)
- [Tetradecanoylphorbol Acetate co-treated with Ionomycin] results in increased expression of GJB2 mRNA (PMID 25613284)
- [Tetradecanoylphorbol Acetate co-treated with Ionomycin] results in decreased expression of GJB6 mRNA (PMID 25613284)
- [Tetradecanoylphorbol Acetate co-treated with Ionomycin] results in decreased expression of GKAP1 mRNA (PMID 25613284)
- [Tetradecanoylphorbol Acetate co-treated with Ionomycin] affects the expression of GLA mRNA (PMID 25613284)
- [Tetradecanoylphorbol Acetate co-treated with Ionomycin] results in decreased expression of GLB1 mRNA (PMID 25613284)
- [Tetradecanoylphorbol Acetate co-treated with Ionomycin] results in decreased expression of GLCCI1 mRNA (PMID 25613284)
- [Tetradecanoylphorbol Acetate co-treated with Ionomycin] results in decreased expression of GLIPR1 mRNA (PMID 25613284)
- [Tetradecanoylphorbol Acetate co-treated with Ionomycin] affects the expression of GLO1 mRNA (PMID 25613284)
- [Tetradecanoylphorbol Acetate co-treated with Ionomycin] results in increased expression of GLRX mRNA (PMID 25613284)
- [Tetradecanoylphorbol Acetate co-treated with Ionomycin] results in increased expression of GLRX2 mRNA (PMID 25613284)
- [Tetradecanoylphorbol Acetate co-treated with Ionomycin] results in increased expression of GLRX3 mRNA (PMID 25613284)
- [Tetradecanoylphorbol Acetate co-treated with Ionomycin] results in increased expression of GLS mRNA (PMID 25613284)
- [Tetradecanoylphorbol Acetate co-treated with Ionomycin] results in decreased expression of GLT8D1 mRNA (PMID 25613284)
- [Tetradecanoylphorbol Acetate co-treated with Ionomycin] results in decreased expression of GLTP mRNA (PMID 25613284)
- [Tetradecanoylphorbol Acetate co-treated with Ionomycin] results in decreased expression of GLUL mRNA (PMID 25613284)
- [Tetradecanoylphorbol Acetate co-treated with Ionomycin] results in decreased expression of GLYATL3 mRNA (PMID 25613284)
- [Tetradecanoylphorbol Acetate co-treated with Ionomycin] results in decreased expression of GLYCTK mRNA (PMID 25613284)
- [Tetradecanoylphorbol Acetate co-treated with Ionomycin] results in decreased expression of GMCL1 mRNA (PMID 25613284)
- [Tetradecanoylphorbol Acetate co-treated with Ionomycin] results in increased expression of GMDS mRNA (PMID 25613284)
- [Tetradecanoylphorbol Acetate co-treated with Ionomycin] results in decreased expression of GMIP mRNA (PMID 25613284)
- [Tetradecanoylphorbol Acetate co-treated with Ionomycin] results in increased expression of GMNN mRNA (PMID 25613284)
- [Tetradecanoylphorbol Acetate co-treated with Ionomycin] results in increased expression of GMPR mRNA (PMID 25613284)
- [Tetradecanoylphorbol Acetate co-treated with Ionomycin] results in increased expression of GMPS mRNA (PMID 25613284)
- [Tetradecanoylphorbol Acetate co-treated with Ionomycin] results in increased expression of GNA13 mRNA (PMID 25613284)
- [Tetradecanoylphorbol Acetate co-treated with Ionomycin] results in decreased expression of GNAI2 mRNA (PMID 25613284)
- [Tetradecanoylphorbol Acetate co-treated with Ionomycin] results in decreased expression of GNAO1 mRNA (PMID 25613284)
- [Tetradecanoylphorbol Acetate co-treated with Ionomycin] affects the expression of GNAQ mRNA (PMID 25613284)
- [Tetradecanoylphorbol Acetate co-treated with Ionomycin] results in decreased expression of GNB4 mRNA (PMID 25613284)
- [Tetradecanoylphorbol Acetate co-treated with Ionomycin] results in increased expression of GNG3 mRNA (PMID 25613284)
- [Tetradecanoylphorbol Acetate co-treated with Ionomycin] results in increased expression of GNL1 mRNA (PMID 25613284)
- [Tetradecanoylphorbol Acetate co-treated with Ionomycin] results in increased expression of GNL2 mRNA (PMID 25613284)
- [Tetradecanoylphorbol Acetate co-treated with Ionomycin] results in increased expression of GNL3 mRNA (PMID 25613284)
- [Tetradecanoylphorbol Acetate co-treated with Ionomycin] results in decreased expression of GNMT mRNA (PMID 25613284)
- [Tetradecanoylphorbol Acetate co-treated with Ionomycin] results in decreased expression of GNPDA1 mRNA (PMID 25613284)
- [Tetradecanoylphorbol Acetate co-treated with Ionomycin] affects the expression of GNS mRNA (PMID 25613284)
- [Tetradecanoylphorbol Acetate co-treated with Ionomycin] results in decreased expression of GOLGA7 mRNA (PMID 25613284)
- [Tetradecanoylphorbol Acetate co-treated with Ionomycin] results in increased expression of GOLIM4 mRNA (PMID 25613284)
- [Tetradecanoylphorbol Acetate co-treated with Ionomycin] results in decreased expression of GOLM2 mRNA (PMID 25613284)
- [Tetradecanoylphorbol Acetate co-treated with Ionomycin] results in decreased expression of GOLPH3L mRNA (PMID 25613284)
- [Tetradecanoylphorbol Acetate co-treated with Ionomycin] results in increased expression of GOLT1B mRNA (PMID 25613284)
- [Tetradecanoylphorbol Acetate co-treated with Ionomycin] results in increased expression of GORASP2 mRNA (PMID 25613284)
- [Tetradecanoylphorbol Acetate co-treated with Ionomycin] results in decreased expression of GOSR1 mRNA (PMID 25613284)
- [Tetradecanoylphorbol Acetate co-treated with Ionomycin] results in increased expression of GOT2 mRNA (PMID 25613284)
- [Tetradecanoylphorbol Acetate co-treated with Ionomycin] results in decreased expression of GP6 mRNA (PMID 25613284)
- [Tetradecanoylphorbol Acetate co-treated with Ionomycin] results in increased expression of GPALPP1 mRNA (PMID 25613284)
- [Tetradecanoylphorbol Acetate co-treated with Ionomycin] results in increased expression of GPAM mRNA (PMID 25613284)
- [Tetradecanoylphorbol Acetate co-treated with Ionomycin] results in decreased expression of GPAT4 mRNA (PMID 25613284)
- [Tetradecanoylphorbol Acetate co-treated with Ionomycin] affects the expression of GPATCH11 mRNA (PMID 25613284)
- [Tetradecanoylphorbol Acetate co-treated with Ionomycin] results in decreased expression of GPATCH3 mRNA (PMID 25613284)
- [Tetradecanoylphorbol Acetate co-treated with Ionomycin] results in decreased expression of GPCPD1 mRNA (PMID 25613284)
- [Tetradecanoylphorbol Acetate co-treated with Ionomycin] results in decreased expression of GPI mRNA (PMID 25613284)
- [Tetradecanoylphorbol Acetate co-treated with Ionomycin] results in increased expression of GPN1 mRNA (PMID 25613284)
- [Tetradecanoylphorbol Acetate co-treated with Ionomycin] results in increased expression of GPN2 mRNA (PMID 25613284)
- [Tetradecanoylphorbol Acetate co-treated with Ionomycin] results in increased expression of GPN3 mRNA (PMID 25613284)
- [Tetradecanoylphorbol Acetate co-treated with Ionomycin] affects the expression of GPR137B mRNA (PMID 25613284)
- [Tetradecanoylphorbol Acetate co-treated with Ionomycin] affects the expression of GPR15 mRNA (PMID 25613284)
- [Tetradecanoylphorbol Acetate co-treated with Ionomycin] results in decreased expression of GPR155 mRNA (PMID 25613284)
- [Tetradecanoylphorbol Acetate co-treated with Ionomycin] results in decreased expression of GPR158 mRNA (PMID 25613284)
- [Tetradecanoylphorbol Acetate co-treated with Ionomycin] results in increased expression of GPR160 mRNA (PMID 25613284)
- [Tetradecanoylphorbol Acetate co-treated with Ionomycin] results in increased expression of GPR171 mRNA (PMID 25613284)
- [Tetradecanoylphorbol Acetate co-treated with Ionomycin] results in increased expression of GPR18 mRNA (PMID 25613284)
- [Tetradecanoylphorbol Acetate co-treated with Ionomycin] results in increased expression of GPR180 mRNA (PMID 25613284)
- [Tetradecanoylphorbol Acetate co-treated with Ionomycin] results in increased expression of GPR183 mRNA (PMID 25613284)
- [Tetradecanoylphorbol Acetate co-treated with Ionomycin] affects the expression of GPR19 mRNA (PMID 25613284)
- [Tetradecanoylphorbol Acetate co-treated with Ionomycin] results in decreased expression of GPR65 mRNA (PMID 25613284)
- [Tetradecanoylphorbol Acetate co-treated with Ionomycin] results in decreased expression of GPR68 mRNA (PMID 25613284)
- [Tetradecanoylphorbol Acetate co-treated with Ionomycin] results in decreased expression of GPRASP1 mRNA (PMID 25613284)
- [Tetradecanoylphorbol Acetate co-treated with Ionomycin] results in decreased expression of GPRASP2 mRNA (PMID 25613284)
- [Tetradecanoylphorbol Acetate co-treated with Ionomycin] results in increased expression of GPRC5A mRNA (PMID 25613284)
- [Tetradecanoylphorbol Acetate co-treated with Ionomycin] results in decreased expression of GPSM3 mRNA (PMID 25613284)
- [Tetradecanoylphorbol Acetate co-treated with Ionomycin] results in decreased expression of GPX8 mRNA (PMID 25613284)
- [Tetradecanoylphorbol Acetate co-treated with Ionomycin] results in decreased expression of GRAMD1A mRNA (PMID 25613284)
- [Tetradecanoylphorbol Acetate co-treated with Ionomycin] affects the expression of GRAMD1B mRNA (PMID 25613284)
- [Tetradecanoylphorbol Acetate co-treated with Ionomycin] results in decreased expression of GRAMD4 mRNA (PMID 25613284)
- [Tetradecanoylphorbol Acetate co-treated with Ionomycin] results in increased expression of GRB10 mRNA (PMID 25613284)
- [Tetradecanoylphorbol Acetate co-treated with Ionomycin] results in decreased expression of GRB2 mRNA (PMID 25613284)
- [Tetradecanoylphorbol Acetate co-treated with Ionomycin] results in decreased expression of GRB7 mRNA (PMID 25613284)
- [Tetradecanoylphorbol Acetate co-treated with Ionomycin] results in decreased expression of GRINA mRNA (PMID 25613284)
- [Tetradecanoylphorbol Acetate co-treated with Ionomycin] results in decreased expression of GRK3 mRNA (PMID 25613284)
- [Tetradecanoylphorbol Acetate co-treated with Ionomycin] results in increased expression of GRK4 mRNA (PMID 25613284)
- [Tetradecanoylphorbol Acetate co-treated with Ionomycin] results in decreased expression of GRK6 mRNA (PMID 25613284)
- [Tetradecanoylphorbol Acetate co-treated with Ionomycin] results in decreased expression of GRN mRNA (PMID 25613284)
- [Tetradecanoylphorbol Acetate co-treated with Ionomycin] results in increased expression of GRSF1 mRNA (PMID 25613284)
- [Tetradecanoylphorbol Acetate co-treated with Ionomycin] results in increased expression of GRWD1 mRNA (PMID 25613284)
- [Tetradecanoylphorbol Acetate co-treated with Ionomycin] results in decreased expression of GSAP mRNA (PMID 25613284)
- [Tetradecanoylphorbol Acetate co-treated with Ionomycin] results in decreased expression of GSDMD mRNA (PMID 25613284)
- [Tetradecanoylphorbol Acetate co-treated with Ionomycin] results in increased expression of GSDME mRNA (PMID 25613284)
- [Tetradecanoylphorbol Acetate co-treated with Ionomycin] results in decreased expression of GSE1 mRNA (PMID 25613284)
- [Tetradecanoylphorbol Acetate co-treated with Ionomycin] results in decreased expression of GSN mRNA (PMID 25613284)
- [Tetradecanoylphorbol Acetate co-treated with Ionomycin] results in increased expression of GSPT1 mRNA (PMID 25613284)
- [Tetradecanoylphorbol Acetate co-treated with Ionomycin] results in decreased expression of GSR mRNA (PMID 25613284)
- [Tetradecanoylphorbol Acetate co-treated with Ionomycin] results in decreased expression of GSS mRNA (PMID 25613284)
- [Tetradecanoylphorbol Acetate co-treated with Ionomycin] results in increased expression of GSTM3 mRNA (PMID 25613284)
- [Tetradecanoylphorbol Acetate co-treated with Ionomycin] results in decreased expression of GSTP1 mRNA (PMID 25613284)
- [Tetradecanoylphorbol Acetate co-treated with Ionomycin] results in increased expression of GTF2E2 mRNA (PMID 25613284)
- [Tetradecanoylphorbol Acetate co-treated with Ionomycin] results in increased expression of GTF2F1 mRNA (PMID 25613284)
- [Tetradecanoylphorbol Acetate co-treated with Ionomycin] results in increased expression of GTF2F2 mRNA (PMID 25613284)
- [Tetradecanoylphorbol Acetate co-treated with Ionomycin] affects the expression of GTF2H5 mRNA (PMID 25613284)
- [Tetradecanoylphorbol Acetate co-treated with Ionomycin] results in decreased expression of GTF2I mRNA (PMID 25613284)
- [Tetradecanoylphorbol Acetate co-treated with Ionomycin] results in decreased expression of GTF3C2 mRNA (PMID 25613284)
- [Tetradecanoylphorbol Acetate co-treated with Ionomycin] results in increased expression of GTF3C4 mRNA (PMID 25613284)
- [Tetradecanoylphorbol Acetate co-treated with Ionomycin] results in decreased expression of GTPBP2 mRNA (PMID 25613284)
- [Tetradecanoylphorbol Acetate co-treated with Ionomycin] results in increased expression of GTPBP4 mRNA (PMID 25613284)
- [Tetradecanoylphorbol Acetate co-treated with Ionomycin] results in increased expression of GTPBP6 mRNA (PMID 25613284)
- [Tetradecanoylphorbol Acetate co-treated with Ionomycin] results in increased expression of GTPBP8 mRNA (PMID 25613284)
- [Tetradecanoylphorbol Acetate co-treated with Ionomycin] results in increased expression of GTSE1 mRNA (PMID 25613284)
- [Tetradecanoylphorbol Acetate co-treated with Ionomycin] results in decreased expression of GUCA2A mRNA (PMID 25613284)
- [Tetradecanoylphorbol Acetate co-treated with Ionomycin] results in decreased expression of GUCD1 mRNA (PMID 25613284)
- [Tetradecanoylphorbol Acetate co-treated with Ionomycin] results in decreased expression of GUCY1A1 mRNA (PMID 25613284)
- [Tetradecanoylphorbol Acetate co-treated with Ionomycin] results in increased expression of GUCY1B1 mRNA (PMID 25613284)
- [Tetradecanoylphorbol Acetate co-treated with Ionomycin] results in increased expression of GUF1 mRNA (PMID 25613284)
- [Tetradecanoylphorbol Acetate co-treated with Ionomycin] results in decreased expression of GUSB mRNA (PMID 25613284)
- [Tetradecanoylphorbol Acetate co-treated with Ionomycin] results in decreased expression of GYPC mRNA (PMID 25613284)
- [Tetradecanoylphorbol Acetate co-treated with Ionomycin] results in decreased expression of GYS1 mRNA (PMID 25613284)
- [Tetradecanoylphorbol Acetate co-treated with Ionomycin] results in increased expression of GZMH mRNA (PMID 25613284)
- [Tetradecanoylphorbol Acetate co-treated with Ionomycin] results in decreased expression of H2AZ2 mRNA (PMID 25613284)
- [Tetradecanoylphorbol Acetate co-treated with Ionomycin] results in decreased expression of H3F3A mRNA (PMID 25613284)
- [Tetradecanoylphorbol Acetate co-treated with Ionomycin] results in decreased expression of HAAO mRNA (PMID 25613284)
- [Tetradecanoylphorbol Acetate co-treated with Ionomycin] results in increased expression of HACD3 mRNA (PMID 25613284)
- [Tetradecanoylphorbol Acetate co-treated with Ionomycin] results in increased expression of HACL1 mRNA (PMID 25613284)
- [Tetradecanoylphorbol Acetate co-treated with Ionomycin] results in increased expression of HAS2 mRNA (PMID 25613284)
- [Tetradecanoylphorbol Acetate co-treated with Ionomycin] affects the expression of HASPIN mRNA (PMID 25613284)
- [Tetradecanoylphorbol Acetate co-treated with Ionomycin] results in increased expression of HAT1 mRNA (PMID 25613284)
- [Tetradecanoylphorbol Acetate co-treated with Ionomycin] affects the expression of HAUS1 mRNA (PMID 25613284)
- [Tetradecanoylphorbol Acetate co-treated with Ionomycin] results in increased expression of HAUS2 mRNA (PMID 25613284)
- [Tetradecanoylphorbol Acetate co-treated with Ionomycin] results in increased expression of HAUS4 mRNA (PMID 25613284)
- [Tetradecanoylphorbol Acetate co-treated with Ionomycin] results in increased expression of HAUS5 mRNA (PMID 25613284)
- [Tetradecanoylphorbol Acetate co-treated with Ionomycin] results in increased expression of HAUS6 mRNA (PMID 25613284)
- [Tetradecanoylphorbol Acetate co-treated with Ionomycin] results in increased expression of HAUS8 mRNA (PMID 25613284)
- [Tetradecanoylphorbol Acetate co-treated with Ionomycin] results in increased expression of HBEGF mRNA (PMID 25613284)
- [Tetradecanoylphorbol Acetate co-treated with Ionomycin] results in decreased expression of HBP1 mRNA (PMID 25613284)
- [Tetradecanoylphorbol Acetate co-treated with Ionomycin] results in increased expression of HCFC1 mRNA (PMID 25613284)
- [Tetradecanoylphorbol Acetate co-treated with Ionomycin] results in increased expression of HCFC1R1 mRNA (PMID 25613284)
- [Tetradecanoylphorbol Acetate co-treated with Ionomycin] results in decreased expression of HCK mRNA (PMID 25613284)
- [Tetradecanoylphorbol Acetate co-treated with Ionomycin] results in decreased expression of HCLS1 mRNA (PMID 25613284)
- [Tetradecanoylphorbol Acetate co-treated with Ionomycin] results in decreased expression of HCST mRNA (PMID 25613284)
- [Tetradecanoylphorbol Acetate co-treated with Ionomycin] results in decreased expression of HDAC6 mRNA (PMID 25613284)
- [Tetradecanoylphorbol Acetate co-treated with Ionomycin] results in increased expression of HDAC6 mRNA (PMID 25613284)
- [Tetradecanoylphorbol Acetate co-treated with Ionomycin] results in decreased expression of HDAC8 mRNA (PMID 25613284)
- [Tetradecanoylphorbol Acetate co-treated with Ionomycin] results in increased expression of HDC mRNA (PMID 25613284)
- [Tetradecanoylphorbol Acetate co-treated with Ionomycin] results in increased expression of HDDC2 mRNA (PMID 25613284)
- [Tetradecanoylphorbol Acetate co-treated with Ionomycin] results in decreased expression of HDDC3 mRNA (PMID 25613284)
- [Tetradecanoylphorbol Acetate co-treated with Ionomycin] results in decreased expression of HDGF mRNA (PMID 25613284)
- [Tetradecanoylphorbol Acetate co-treated with Ionomycin] results in decreased expression of HDHD5 mRNA (PMID 25613284)
- [Tetradecanoylphorbol Acetate co-treated with Ionomycin] results in increased expression of HDLBP mRNA (PMID 25613284)
- [Tetradecanoylphorbol Acetate co-treated with Ionomycin] results in increased expression of HEATR1 mRNA (PMID 25613284)
- [Tetradecanoylphorbol Acetate co-treated with Ionomycin] results in increased expression of HEATR3 mRNA (PMID 25613284)
- [Tetradecanoylphorbol Acetate co-treated with Ionomycin] results in decreased expression of HEATR5B mRNA (PMID 25613284)
- [Tetradecanoylphorbol Acetate co-treated with Ionomycin] results in increased expression of HEATR9 mRNA (PMID 25613284)
- [Tetradecanoylphorbol Acetate co-treated with Ionomycin] results in decreased expression of HECA mRNA (PMID 25613284)
- [Tetradecanoylphorbol Acetate co-treated with Ionomycin] results in increased expression of HECTD2 mRNA (PMID 25613284)
- [Tetradecanoylphorbol Acetate co-treated with Ionomycin] results in decreased expression of HECTD3 mRNA (PMID 25613284)
- [Tetradecanoylphorbol Acetate co-treated with Ionomycin] results in increased expression of HEG1 mRNA (PMID 25613284)
- [Tetradecanoylphorbol Acetate co-treated with Ionomycin] affects the expression of HELLS mRNA (PMID 25613284)
- [Tetradecanoylphorbol Acetate co-treated with Ionomycin] results in decreased expression of HELQ mRNA (PMID 25613284)
- [Tetradecanoylphorbol Acetate co-treated with Ionomycin] results in decreased expression of HEMK1 mRNA (PMID 25613284)
- [Tetradecanoylphorbol Acetate co-treated with Ionomycin] results in increased expression of HEMK2 mRNA (PMID 25613284)
- [Tetradecanoylphorbol Acetate co-treated with Ionomycin] results in decreased expression of HENMT1 mRNA (PMID 25613284)
- [Tetradecanoylphorbol Acetate co-treated with Ionomycin] results in decreased expression of HERC1 mRNA (PMID 25613284)
- [Tetradecanoylphorbol Acetate co-treated with Ionomycin] results in decreased expression of HERC5 mRNA (PMID 25613284)
- [Tetradecanoylphorbol Acetate co-treated with Ionomycin] results in decreased expression of HERPUD1 mRNA (PMID 25613284)
- [Tetradecanoylphorbol Acetate co-treated with Ionomycin] results in decreased expression of HERPUD2 mRNA (PMID 25613284)
- [Tetradecanoylphorbol Acetate co-treated with Ionomycin] affects the expression of HES1 mRNA (PMID 25613284)
- [Tetradecanoylphorbol Acetate co-treated with Ionomycin] results in decreased expression of HESX1 mRNA (PMID 25613284)
- [Tetradecanoylphorbol Acetate co-treated with Ionomycin] results in decreased expression of HEXA mRNA (PMID 25613284)
- [Tetradecanoylphorbol Acetate co-treated with Ionomycin] results in decreased expression of HEXB mRNA (PMID 25613284)
- [Tetradecanoylphorbol Acetate co-treated with Ionomycin] results in decreased expression of HEXIM2 mRNA (PMID 25613284)
- [Tetradecanoylphorbol Acetate co-treated with Ionomycin] results in decreased expression of HHEX mRNA (PMID 25613284)
- [Tetradecanoylphorbol Acetate co-treated with Ionomycin] results in decreased expression of HIBADH mRNA (PMID 25613284)
- [Tetradecanoylphorbol Acetate co-treated with Ionomycin] results in increased expression of HIGD1A mRNA (PMID 25613284)
- [Tetradecanoylphorbol Acetate co-treated with Ionomycin] results in increased expression of HILPDA mRNA (PMID 25613284)
- [Tetradecanoylphorbol Acetate co-treated with Ionomycin] results in increased expression of HINT1 mRNA (PMID 25613284)
- [Tetradecanoylphorbol Acetate co-treated with Ionomycin] results in decreased expression of HINT3 mRNA (PMID 25613284)
- [Tetradecanoylphorbol Acetate co-treated with Ionomycin] results in decreased expression of HIP1R mRNA (PMID 25613284)
- [Tetradecanoylphorbol Acetate co-treated with Ionomycin] results in decreased expression of HIPK3 mRNA (PMID 25613284)
- [Tetradecanoylphorbol Acetate co-treated with Ionomycin] results in increased expression of HIVEP1 mRNA (PMID 25613284)
- [Tetradecanoylphorbol Acetate co-treated with Ionomycin] results in increased expression of HIVEP2 mRNA (PMID 25613284)
- [Tetradecanoylphorbol Acetate co-treated with Ionomycin] results in increased expression of HIVEP3 mRNA (PMID 25613284)
- [Tetradecanoylphorbol Acetate co-treated with Ionomycin] affects the expression of HJURP mRNA (PMID 25613284)
- [Tetradecanoylphorbol Acetate co-treated with Ionomycin] results in decreased expression of HK2 mRNA (PMID 25613284)
- [Tetradecanoylphorbol Acetate co-treated with Ionomycin] results in decreased expression of HK3 mRNA (PMID 25613284)
- [Tetradecanoylphorbol Acetate co-treated with Ionomycin] results in decreased expression of HLTF mRNA (PMID 25613284)
- [Tetradecanoylphorbol Acetate co-treated with Ionomycin] affects the expression of HLX mRNA (PMID 25613284)
- [Tetradecanoylphorbol Acetate co-treated with Ionomycin] results in decreased expression of HM13 mRNA (PMID 25613284)
- [Tetradecanoylphorbol Acetate co-treated with Ionomycin] results in increased expression of HMBS mRNA (PMID 25613284)
- [Tetradecanoylphorbol Acetate co-treated with Ionomycin] results in increased expression of HMGA2 mRNA (PMID 25613284)
- [Tetradecanoylphorbol Acetate co-treated with Ionomycin] results in decreased expression of HMGB1 mRNA (PMID 25613284)
- [Tetradecanoylphorbol Acetate co-treated with Ionomycin] affects the expression of HMGB2 mRNA (PMID 25613284)
- [Tetradecanoylphorbol Acetate co-treated with Ionomycin] results in increased expression of HMGB3 mRNA (PMID 25613284)
- [Tetradecanoylphorbol Acetate co-treated with Ionomycin] results in decreased expression of HMGCL mRNA (PMID 25613284)
- [Tetradecanoylphorbol Acetate co-treated with Ionomycin] results in increased expression of HMGCR mRNA (PMID 25613284)
- [Tetradecanoylphorbol Acetate co-treated with Ionomycin] results in increased expression of HMGCS1 mRNA (PMID 25613284)
- [Tetradecanoylphorbol Acetate co-treated with Ionomycin] affects the expression of HMGN2 mRNA (PMID 25613284)
- [Tetradecanoylphorbol Acetate co-treated with Ionomycin] results in decreased expression of HMGN3 mRNA (PMID 25613284)
- [Tetradecanoylphorbol Acetate co-treated with Ionomycin] results in decreased expression of HMGN5 mRNA (PMID 25613284)
- [Tetradecanoylphorbol Acetate co-treated with Ionomycin] affects the expression of HMOX1 mRNA (PMID 25613284)
- [Tetradecanoylphorbol Acetate co-treated with Ionomycin] results in decreased expression of HNMT mRNA (PMID 25613284)
- [Tetradecanoylphorbol Acetate co-treated with Ionomycin] results in decreased expression of HNRNPA2B1 mRNA (PMID 25613284)
- [Tetradecanoylphorbol Acetate co-treated with Ionomycin] results in increased expression of HNRNPAB mRNA (PMID 25613284)
- [Tetradecanoylphorbol Acetate co-treated with Ionomycin] results in increased expression of HNRNPDL mRNA (PMID 25613284)
- [Tetradecanoylphorbol Acetate co-treated with Ionomycin] results in increased expression of HNRNPF mRNA (PMID 25613284)
- [Tetradecanoylphorbol Acetate co-treated with Ionomycin] results in increased expression of HNRNPK mRNA (PMID 25613284)
- [Tetradecanoylphorbol Acetate co-treated with Ionomycin] results in decreased expression of HNRNPLL mRNA (PMID 25613284)
- [Tetradecanoylphorbol Acetate co-treated with Ionomycin] results in increased expression of HNRNPU mRNA (PMID 25613284)
- [Tetradecanoylphorbol Acetate co-treated with Ionomycin] results in decreased expression of HNRNPUL1 mRNA (PMID 25613284)
- [Tetradecanoylphorbol Acetate co-treated with Ionomycin] results in increased expression of HOMER1 mRNA (PMID 25613284)
- [Tetradecanoylphorbol Acetate co-treated with Ionomycin] results in decreased expression of HOXD1 mRNA (PMID 25613284)
- [Tetradecanoylphorbol Acetate co-treated with Ionomycin] results in decreased expression of HP mRNA (PMID 25613284)
- [Tetradecanoylphorbol Acetate co-treated with Ionomycin] results in increased expression of HPDL mRNA (PMID 25613284)
- [Tetradecanoylphorbol Acetate co-treated with Ionomycin] results in increased expression of HPRT1 mRNA (PMID 25613284)
- [Tetradecanoylphorbol Acetate co-treated with Ionomycin] results in decreased expression of HPS3 mRNA (PMID 25613284)
- [Tetradecanoylphorbol Acetate co-treated with Ionomycin] results in decreased expression of HPS5 mRNA (PMID 25613284)
- [Tetradecanoylphorbol Acetate co-treated with Ionomycin] results in decreased expression of HPSE mRNA (PMID 25613284)
- [Tetradecanoylphorbol Acetate co-treated with Ionomycin] results in increased expression of HRH3 mRNA (PMID 25613284)
- [Tetradecanoylphorbol Acetate co-treated with Ionomycin] results in decreased expression of HS3ST1 mRNA (PMID 25613284)
- [Tetradecanoylphorbol Acetate co-treated with Ionomycin] results in increased expression of HSD17B10 mRNA (PMID 25613284)
- [Tetradecanoylphorbol Acetate co-treated with Ionomycin] results in increased expression of HSD17B12 mRNA (PMID 25613284)
- [Tetradecanoylphorbol Acetate co-treated with Ionomycin] results in increased expression of HSF1 mRNA (PMID 25613284)
- [Tetradecanoylphorbol Acetate co-treated with Ionomycin] results in increased expression of HSP90AA1 mRNA (PMID 25613284)
- [Tetradecanoylphorbol Acetate co-treated with Ionomycin] results in increased expression of HSP90AB1 mRNA (PMID 25613284)
- [Tetradecanoylphorbol Acetate co-treated with Ionomycin] results in increased expression of HSPA14 mRNA (PMID 25613284)
- [Tetradecanoylphorbol Acetate co-treated with Ionomycin] results in increased expression of HSPA4 mRNA (PMID 25613284)
- [Tetradecanoylphorbol Acetate co-treated with Ionomycin] results in increased expression of HSPA5 mRNA (PMID 25613284)
- [Tetradecanoylphorbol Acetate co-treated with Ionomycin] results in increased expression of HSPA8 mRNA (PMID 25613284)
- [Tetradecanoylphorbol Acetate co-treated with Ionomycin] results in increased expression of HSPA9 mRNA (PMID 25613284)
- [Tetradecanoylphorbol Acetate co-treated with Ionomycin] results in decreased expression of HSPB2 mRNA (PMID 25613284)
- [Tetradecanoylphorbol Acetate co-treated with Ionomycin] results in decreased expression of HSPBAP1 mRNA (PMID 25613284)
- [Tetradecanoylphorbol Acetate co-treated with Ionomycin] results in increased expression of HSPD1 mRNA (PMID 25613284)
- [Tetradecanoylphorbol Acetate co-treated with Ionomycin] results in increased expression of HSPH1 mRNA (PMID 25613284)
- [Tetradecanoylphorbol Acetate co-treated with Ionomycin] results in decreased expression of HTATIP2 mRNA (PMID 25613284)
- [Tetradecanoylphorbol Acetate co-treated with Ionomycin] results in increased expression of HTR2B mRNA (PMID 25613284)
- [Tetradecanoylphorbol Acetate co-treated with Ionomycin] results in decreased expression of HTR7 mRNA (PMID 25613284)
